Ribosomal proteins and human diseases: molecular mechanisms and targeted therapy
Ribosomal proteins and human diseases: molecular mechanisms and targeted therapy. Jian Kang, et al. Signal Transduct Target Ther. 2021;6:323. PMC8405630, F4

Inhibition of RNA polymerase I transcription by CX-5461 induces both p53-dependent and -independent responses. A schematic representation of CX-5461’s mode of action and its downstream stress response pathways. CX-5461 inhibits the initiation of Pol I-mediated transcription by disrupting the association between SL-1 and Pol I, thus preventing Pol I recruitment to the rDNA promoter. This displacement leads to “exposed” rDNA repeats devoid of Pol I and the presence of defects associated with an open chromatin structure and the recruitment and phosphorylation of RPA to single-stranded rDNA, a marker for replication stress. CX-5461-mediated alterations in rRNA synthesis and rDNA chromatin and topology in turn trigger the downstream activation of two major signaling pathways: (i) a canonical p53-dependent nucleolar stress response leading to accumulation of p53 and/or (ii) a p53-independent DNA damage response (DDR) involving the activation of ATM/ATR kinase signaling. Each pathway induces various cellular responses including G1/S and G2/M cell cycle defects, apoptosis and senescence. Pol I, RNA polymerase I; SL-1, selectivity factor 1; rDNA, ribosomal RNA gene; TBP, TATAbinding protein; UBF, upstream binding factor; UCE, upstream control element; RRN3, RNA polymerase I-specific transcription initiation factor; Mdm2, mouse double minute 2; CHK, checkpoint kinases; CDK, cyclin-dependent kinases; ATM indicates ataxia telangiectasia mutated; ATR, ataxia telangiectasia and Rad3-related

Text mining of the figure suggests these Homo sapiens genes: ATR, CDC25B, CDC25A, CDC25C, CDK1, CDK2, ATM, TBP, RRN3, MDM2, CDK6, CDK4
Text mining of the figure suggests these Mus musculus genes: Atr, Cdc25b, Cdc25a, Cdc25c, Cdk1, Cdk2, Atm, Tbp, Rrn3, Mdm2, Cdk6, Cdk4, gs, Gs
